Reaction: 2 H(+) (MNXM1) + AMP (MNXM728294) + phosphoenolpyruvate (MNXM73) + phosphate (MNXM9) = pyruvate (MNXM23) + ATP (MNXM3) + H2O (WATER)
Mass and charge balanced.
Compounds:
- H(+) (MNXM1; mnx:PROTON), H, charge 1, SMILES [H+]
- AMP (MNXM728294; chebi:456215), C10H12N5O7P, charge -2, SMILES NC1=NC=NC2=C1N=CN2[C@@H]1O[C@H](COP(=O)([O-])[O-])[C@@H](O)[C@H]1O
- phosphoenolpyruvate (MNXM73; chebi:58702), C3H2O6P, charge -3, SMILES C=C(OP(=O)([O-])[O-])C(=O)[O-]
- phosphate (MNXM9; chebi:43474), HO4P, charge -2, SMILES [H]OP(=O)([O-])[O-]
- pyruvate (MNXM23; chebi:15361), C3H3O3, charge -1, SMILES CC(=O)C(=O)[O-]
- ATP (MNXM3; chebi:30616), C10H12N5O13P3, charge -4, SMILES NC1=NC=NC2=C1N=CN2[C@@H]1O[C@H](COP(=O)([O-])OP(=O)([O-])OP(=O)([O-])[O-])[C@@H](O)[C@H]1O
- H2O (WATER; mnx:WATER), H2O, charge 0, SMILES [H]O[H]

The same reaction in each source database:
- BiGG: AMP C10H12N5O7P + 2 H+ + Phosphoenolpyruvate + Phosphate = ATP C10H12N5O13P3 + H2O H2O + Pyruvate
- KEGG: ATP + Pyruvate + H2O <=> AMP + Phosphoenolpyruvate + Orthophosphate
- MetaCyc: H2O + pyruvate + ATP <=> 2 H+ + phosphate + phosphoenolpyruvate + AMP
- Rhea: pyruvate + ATP + H2O = phosphoenolpyruvate + AMP + phosphate + 2 H(+)
- SABIO-RK: Pyruvate + ATP + H2O = Phosphoenolpyruvate + Phosphate + AMP
- ModelSEED: H2O + ATP + Pyruvate = Phosphate + AMP + Phosphoenolpyruvate + 3 H+
- VMH: Water + ATP + Pyruvate => 2 h + hydrogenphosphate + AMP + Phosphoenolpyruvate

Names: Phosphoenolpyruvate synthase; ATP:pyruvate,water phosphotransferase; ATP:pyruvate, water phosphotransferase; PEP synthetase; R00199; phoephoenolpyruvate synthetase; phosphoenolpyruvate synthase; phosphoenolpyruvatesynthase; phosphoenolpyruvic synthase; phosphopyruvate synthetase; pyruvate, water dikinase; pyruvate,water dikinase; pyruvate-water dikinase (phosphorylating); PEPSYNTH-RXN.d; pyruvate kinase
EC numbers: 2.7.1.40 (pyruvate kinase); 2.7.9.2 (pyruvate, water dikinase)
Source identifiers: BiGG PPS, KEGG R00199, MetaCyc PEPSYNTH-RXN, Rhea 11364, SABIO-RK 148, ModelSEED rxn00147, ModelSEED rxn33266, VMH PPS
MetaNetX MNXR103140
